# HrcA regulon

Organism: Xylella fastidiosa 9a5c
Source: RegPrecise 3
Regulator type: Transcription factor
Regulation mode: repressor
Size: 2 genes in 1 operons
Method: comparative genomics reconstruction; positions are relative to the first gene's start codon

Regulated operons:
- groS-groL. Site: TTAGCACTCATTACATAAGAGTGCTAA at -75 (score 6.9). Genes: groS (XF0616): Heat shock protein 60 family co-chaperone GroES; groL (XF0615): Heat shock protein 60 family chaperone GroEL.

Biological process: Heat shock response
Effector: Heat shock
Regulator family: HrcA
Regulator locus tag: XF2342
Regulog: HrcA - Xanthomonadales
